Act.TGFB;Kinase
Organism: Homo sapiens
Source: Surfaceome, subclasses

Members (11):
- ACVR1, ACVR1B, ACVR1C, ACVR2A, ACVR2B, ACVRL1, AMHR2, BMPR1A, BMPR2, TGFBR1, TGFBR2